Caption: Proposed model for EGFR-dependent kinase cascade and feedback loop during E-cadherin force transduction. Force-loading E-cadherin bonds results in the EGFR-dependent activation of PI3K and downstream activation of integrins at the basal plane (), as well as α-catenin unfurling. Results in this study suggest that integrin activation downstream from perturbed E-cadherin receptors, in turn, triggers the activation of Abl, which is required for VCL targeting to unfurled α-catenin at stressed E-cadherin junctions. This mechanosensitive pathway thus couples force-activated E-cadherin-mediated signaling to rapid and early VCL targeting to cadherin junctions. This positive-feedback loop, which reinforces stressed E-cadherin adhesions, requires EGFR kinase activity and integrin activation.
Paper: Epidermal growth factor receptor and integrins control force-dependent vinculin recruitment to E-cadherin junctions. Poonam Sehgal, et al. J Cell Sci. 2018 Mar 15;131(6):jcs206656. PMC5897709, F8
Pathway figure: Proposed model for EGFR-dependent kinase cascade and feedback loop during E-cadherin force transduction
